# Rex regulon

Organism: Streptococcus mutans UA159
Source: RegPrecise 3
Regulator type: Transcription factor
Regulation mode: repressor
Size: 12 genes in 9 operons
Method: comparative genomics reconstruction; positions are relative to the first gene's start codon

Regulated operons:
Operon gap
  Site: AAGTTAATCTTTTCACAA at -81 (score 4.7)
  gap (SMU.360): NAD-dependent glyceraldehyde-3-phosphate dehydrogenase (EC 1.2.1.12)
Operon pncB-nadE
  Site: GTGTTATAATAGTAACAA at -265 (score 4.3)
  pncB (SMU.464): Nicotinate phosphoribosyltransferase (EC 2.4.2.11)
  nadE (SMU.465): NAD synthetase (EC 6.3.1.5)
Operon pgk
  Site: TTGTGATATAATTATCAT at -47 (score 4.7)
  pgk (SMU.361): Phosphoglycerate kinase (EC 2.7.2.3)
Operon rex-guaA
  Sites: TTGTTATAAAAAAAACTA at -117 (score 4.4); ATGTTGCATTTTTCACAA at -58 (score 4.5)
  rex (SMU.1053): Redox-sensitive transcriptional regulator Rex, Rex family
  guaA (SMU.1054): Glutamine amidotransferase
Operon adhE
  Sites: TTGGGAAAAAATTCACAA at -130 (score 5.3); TTGTGAAAAGGGTTACAA at -96 (score 4.8); AAGTGAAGAAAATCACAA at -74 (score 4.8)
  adhE (SMU.148): Alcohol dehydrogenase (EC 1.1.1.1), Fe-dependent; Acetaldehyde dehydrogenase (EC 1.2.1.10)
Operon ldh
  Site: TAGTGACTTTCTTAACAA at -81 (score 4.4)
  ldh (SMU.1115): L-lactate dehydrogenase (EC 1.1.1.27)
Operon fba
  Site: AAGTGATAAAATAAACAA at -61 (score 4.6)
  fba (SMU.99): Fructose-bisphosphate aldolase class II (EC 4.1.2.13)
Operon eno
  Site: TTGTGGTATGATTAACAT at -49 (score 4.6)
  eno (SMU.1247): Enolase (EC 4.2.1.11)
Operon frdC-frdT
  Site: ATGTGATGTTTTTCACTT at -57 (score 4.1)
  frdC (SMU.1410): Fumarate reductase
  frdT (SMU.1411): Predicted fumarate permease

Biological process: Energy metabolism
Effector: NADH
Regulator family: Rex
Regulator locus tag: SMU.1053
Regulog: Rex - Streptococcaceae
